MNXR185844: reaction in the MetaNetX namespace

Reaction: IAOx N-oxide (MNXM1107464) + Flavin (MNXM729101) + H2O (WATER) = (E)-(indol-3-yl)acetaldehyde oxime (MNXM1364301) + Reduced flavin (MNXM728242) + O2 (MNXM735438)
Not balanced or not checked.

The same reaction in each source database:
- ModelSEED rxn44639: O2 + 3-Indoleacetaldoxime + Reduced flavin = H2O + 2 H+ + Flavin + indole-3-acetonitrile oxide
